A KEGG ortholog group

[Functional classification]
* KEGG Orthology (KO) > Brite Hierarchies > Protein families: genetic information processing > Messenger RNA biogenesis
* Enzymes > 5. Isomerases > 5.6  Isomerases altering macromolecular conformation > 5.6.2  Enzymes altering nucleic acid conformation > 5.6.2.6  RNA 3'-5' helicase
* Messenger RNA biogenesis > Prokaryotic type > Bacterial mRNA degradation factors > Other RNA degradation factors > Others

This ortholog is ATP-dependent RNA helicase HrpA.
KEGG ortholog K03578
Symbol: hrpA
EC: 5.6.2.6

[Genes in model organisms]
* Escherichia coli K-12 MG1655: hrpA
* Pseudomonas aeruginosa PAO1: PA3297

[Cross-references]
* COG: COG1643
* GO: 0034458

[References]
* Koo JT et al. HrpA, a DEAH-box RNA helicase, is involved in mRNA processing of a fimbrial operon in Escherichia coli. Mol Microbiol 52:1813-26 (2004) doi:10.1111/j.1365-2958.2004.04099.x
